Dimenhydrinate
Homo sapiens, Comparative Toxicogenomics Database, MeSH D004111

Dimenhydrinate results in decreased activity of protein:
- BCHE (PMID 236606)

Interactions in context:
- Dimenhydrinate inhibits the reaction [SLC22A2 protein results in increased uptake of 4-(4-dimethylaminostyryl)-1-methylpyridinium] (PMID 21599003)

Effects on cell and tissue processes:
- Dimenhydrinate results in increased regulation of heart rate, in Heart (PMID 17530457)
